(S)-2-aceto-2-hydroxybutanoate pyruvate-lyase (carboxylating)
KEGG reaction R04673

[Equation]
2-Oxobutanoate + 2-(alpha-Hydroxyethyl)thiamine diphosphate <=> (S)-2-Aceto-2-hydroxybutanoate + Thiamin diphosphate

[Compounds]
* Thiamin diphosphate (C00068, C12H19N4O7P2S)
* 2-Oxobutanoate (C00109, C4H6O3)
* 2-(alpha-Hydroxyethyl)thiamine diphosphate (C05125, C14H23N4O8P2S)
* (S)-2-Aceto-2-hydroxybutanoate (C06006, C6H10O4)

[Substrate-product pairs]
* Thiamin diphosphate / 2-(alpha-Hydroxyethyl)thiamine diphosphate (RC00027)
* 2-Oxobutanoate / (S)-2-Aceto-2-hydroxybutanoate (RC01192)

[Enzymes]
* 4.1.3.19 Transferred to (EC 2.2.1.6)

[Orthologs]
* acetolactate synthase I/II/III large subunit (ilvB, ilvG, K01652): budding yeast ILV2; Arabidopsis CSR1; E. coli ilvI, ilvB
* acetolactate synthase I/III small subunit (ilvH, ilvN, K01653): budding yeast ILV6; Arabidopsis AT2G31810, VAT1; E. coli ilvH, ilvN
* acetolactate synthase II small subunit (ilvM, K11258): E. coli ilvM

[Comment]
* TPP-dependent enzymatic reaction (see R08648), following after R00014

[Cross-references]
* RHEA: 33694
